Hofmeyer1986_SeqFb_Proc_AA_Synthesis (BioModels BIOMD0000000284)

Organism: Bacteria
Publication: PMID 3450367
Annotated as: GO:0008652

This model is the reaction sequence SEQFB, a model pathway of a branched system with sequential feedback interactions found in bacterial amino acid synthesis. Its steady state is presented in Fig 4.
The model is described in:
METAMOD: software for steady-state modelling and control analysis of metabolic pathways on the BBC microcomputer.
JHS Hofmeyr and KJ van der Merwe, Comput Appl Biosci 1986 2:243-9; PubmedID: 3450367
Abstract:
METAMOD, a BBC microcomputer-based software package for steady-state modelling and control analysis of model metabolic pathways, is described, The package consists of two programs. METADEF allows the user to define the pathway in terms of reactions, rate equations and initial concentrations of metabolites. METACAL uses one of two algorithms to calculate the steady-state concentrations and fluxes. One algorithm uses the current ratio of production and consumption rates of variable metabolites to adjust iteratively their concentrations in such a way that they converge towards the steady state. The other algorithm solves the roots of the system equations by means of a quasi-Newtonian procedure. Control analysis allows the calculation of elasticity, control and response coefficients, by means of finite difference approximation. METAMOD is interactive and easy to use, and suitable for teaching and research purposes.

Compartments: cell (size 1) GO:0005623

Species
- A: initial 0
- B: initial 0
- C: initial 0
- D: initial 0
- E: initial 0
- F: initial 0
- X: initial 10; fixed
- Y: initial 2; fixed
- Z: initial 1; fixed

Reactions
1. R1 (biochemical reaction): X <=> A
   competitive inhibitor: B
   rate = cell * (10 * X - A) / (1 + X + A + B^2)
2. R2 (biochemical reaction): A <=> B
   rate = cell * (2 * A - B) / (1 + A + B)
3. R3 (biochemical reaction): B <=> C
   competitive inhibitor: D
   rate = cell * (B - C) / (1 + B + C + D^2)
4. R4 (biochemical reaction): C <=> D
   rate = cell * (5 * C - D) / (1 + C + D)
5. R5 (biochemical reaction): D <=> Y
   rate = cell * (10 * D - Y) / (1 + D + Y)
6. R6 (biochemical reaction): B <=> E
   competitive inhibitor: F
   rate = cell * (B - E) / (1 + B + E + F^2)
7. R7 (biochemical reaction): E <=> F
   rate = cell * (5 * E - F) / (1 + E + F)
8. R8 (biochemical reaction): F <=> Z
   rate = cell * (10 * F - Z) / (1 + F + Z)